Coenzyme A biosynthesis in Streptococcus agalactiae serotype III (strain NEM316)

Class: Cofactor biosynthesis

Sub-pathway: CoA from (R)-pantothenate
Step 1 of 5: Pantothenate kinase, gene coaA (gbs0939), UniProt P63812, EC 2.7.1.33
  (R)-pantothenate + ATP = (R)-4'-phosphopantothenate + ADP + H(+) [RHEA:16373]
  Location: Cytoplasm
  Evidence for the pathway: by sequence model
Step 4 of 5: Phosphopantetheine adenylyltransferase, gene coaD (gbs0501), UniProt Q8E6R1, EC 2.7.7.3
  (R)-4'-phosphopantetheine + ATP + H(+) = 3'-dephospho-CoA + diphosphate [RHEA:19801]
  Cofactors: Mg(2+)
  Location: Cytoplasm
  Evidence for the pathway: by sequence model
Step 5 of 5: Dephospho-CoA kinase, gene coaE (gbs1553), UniProt Q8E449, EC 2.7.1.24
  3'-dephospho-CoA + ATP = ADP + CoA + H(+) [RHEA:18245]
  Location: Cytoplasm
  Function: Catalyzes the phosphorylation of the 3'-hydroxyl group of dephosphocoenzyme A to form coenzyme A.
  Evidence for the pathway: by sequence model
